Protein lipoylation via endogenous pathway in Escherichia coli O45:K1 (strain S88 / ExPEC)

Class: Protein modification

Sub-pathway: protein N(6)-(lipoyl)lysine from octanoyl-[acyl-carrier-protein]
Step 1 of 2: Octanoyltransferase, gene lipB (ECS88_0671), UniProt B7MFQ3, EC 2.3.1.181
  octanoyl-[ACP] + L-lysyl-[protein] = N(6)-octanoyl-L-lysyl-[protein] + holo-[ACP] + H(+) [RHEA:17665]
  Location: Cytoplasm
  Evidence for the pathway: by sequence model
Step 2 of 2: Lipoyl synthase, gene lipA (ECS88_0669), UniProt B7MFQ1, EC 2.8.1.8
  [[Fe-S] cluster scaffold protein carrying a second [4Fe-4S](2+) cluster] + N(6)-octanoyl-L-lysyl-[protein] + 2 oxidized [2Fe-2S]-[ferredoxin] + 2 S-adenosyl-L-methionine + 4 H(+) = [[Fe-S] cluster scaffold protein] + N(6)-[(R)-dihydrolipoyl]-L-lysyl-[protein] + 4 Fe(3+) + 2 hydrogen sulfide + 2 5'-deoxyadenosine + 2 L-methionine + 2 reduced [2Fe-2S]-[ferredoxin] [RHEA:16585]
  Cofactors: [4Fe-4S] cluster
  Location: Cytoplasm
  Evidence for the pathway: by sequence model
